Pathway figure: Therapeutic Advances and Challenges for the Management of HPV-Associated Oropharyngeal Cancer
Paper: Therapeutic Advances and Challenges for the Management of HPV-Associated Oropharyngeal Cancer. Isis de Araújo Ferreira Muniz, et al. Int J Mol Sci. 2024 Apr;25(7):4009. PMC11012756, F5
Text mining of the figure suggests these Homo sapiens genes: CDK4, BRAF, AURKA, WEE1, FAT1, CTNNB1, PTEN, MTOR, FBXW7, MDM2, PLK1, PIN1

Caption: Proteins expressed by the most commonly mutated genes in HPV-associated head and neck cancer (HNC) and their intersecting pathways. These mutated genes include TP53, PIK3CA, PTEN, NOTCH1, RB1, FAT1, FBXW7, HRAS, KRAS, and CDKN2A. The genes and proteins in blue are intersecting genes in the HPV-associated HNC pathway. The drugs currently available, or in development, to target these mutations are listed below with their respective genes/proteins. Some common drugs include HSP90 inhibitors, BRAF/MEK inhibitors, CDK4/6 inhibitors, PARP inhibitors, mTOR inhibitors, and Wee1 inhibitors. Different colored font was added to indicate that certain treatments can target multiple genes and pathways.
